Olfr1145 (MGI:MGI:3030979)
GO-CAM causal activity model. Organism: Mus musculus.

Annotated activities:
- Or12e10 acts causally upstream of or within sensory perception of smell [sequence alignment: PMID 14611657]
- Or12e10 acts causally upstream of or within G protein-coupled receptor signaling pathway [sequence alignment: PMID 14611657]
- Or12e10 has olfactory receptor activity [sequence alignment: PMID 14611657]
Other statements:
- Or12e10 (located in membrane) [sequence alignment: PMID 14611657]